Pathway: L-leucine biosynthesis
Organism: Prochlorococcus marinus (strain MIT 9211)

Class: Amino-acid biosynthesis

Sub-pathway: L-leucine from 3-methyl-2-oxobutanoate
Step 1 of 4: 2-isopropylmalate synthase, gene leuA (P9211_11241), UniProt A9BB43, EC 2.3.3.13
  3-methyl-2-oxobutanoate + acetyl-CoA + H2O = (2S)-2-isopropylmalate + CoA + H(+) [RHEA:21524]
  Cofactors: Mn(2+)
  Location: Cytoplasm
  Function: Catalyzes the condensation of the acetyl group of acetyl-CoA with 3-methyl-2-oxobutanoate (2-ketoisovalerate) to form 3-carboxy-3-hydroxy-4-methylpentanoate (2-isopropylmalate).
  Evidence for the pathway: by sequence model
Step 2 of 4: 3-isopropylmalate dehydratase large subunit, gene leuC (P9211_02821), UniProt A9BDM7, EC 4.2.1.33
  (2R,3S)-3-isopropylmalate = (2S)-2-isopropylmalate [RHEA:32287]
  Cofactors: [4Fe-4S] cluster
  Evidence for the pathway: by sequence model
